FCN3: innate immunity interactions
Curated in InnateDB. Organism: Homo sapiens.

- Complex of 103 interactors (physical association). anti bait coimmunoprecipitation, peripheral blood, PMID 22278372
- PTX3 physically interacts with FCN3 (physical interaction). surface plasmon resonance, PMID 21490156